Automatic matches of the figure's words to Homo sapiens gene names (unchecked): CDK4, E2F1, E2F2, E2F3, PCNA, RAD51, CDC6, ORC1, MCM4, MCM7, MCM3, MCM2, MCM5, MCM6, CDK2, CDC20, BUB1, CCNA2, DBF4

Caption: E2F gene regulatory pathway. Schematic representation of the pathway initiated upon stimulation of cell growth that leads to an induction of cyclin D/cdk4 activity. A primary target for D/cdk4 is the Rb protein, inactivating its ability to regulate the accumulation of E2F proteins. Previously identified E2F targets include replication enzymes, proteins that form the initiation complex, and activities that regulate the function of the origin complex. The data presented here now identify additional genes (indicated in bold) that fall within these previously defined groups as well as new groups as indicated. pol, polymerase; Enh, enhancer; Rib. red., ribonucleotide reductase; thy., thymidine.
Paper: Role for E2F in Control of Both DNA Replication and Mitotic Functions as Revealed from DNA Microarray Analysis. Seiichi Ishida, et al. Mol Cell Biol. 2001 Jul;21(14):4684-4699. PMC87143, F6
Pathway figure: E2F gene regulatory pathway
